Text mining of the figure suggests these Homo sapiens genes: FLVCR2, CIT, ALAD, UROS, ALAS1, UROD, CPOX, FECH, HMOX1, BACH1

Caption: Intracellular heme synthesis and metabolic regulatory network. The sources of heme include both extracellular uptake and autogenous synthesis. Heme then participates in many important functions by constituting essential proteins, regulating metabolic pathways, or being broken down into other products within and outside the mitochondria, and is eventually exported out of the cell via heme transport proteins
Paper: Regulation of mitochondrial iron homeostasis in tumor cells. Xuyang Chen, et al. Mol Med. 2026;32(NA). PMC13005405, F3
Pathway figure: Intracellular heme synthesis and metabolic regulatory network
